Paraquat
Oncorhynchus mykiss, Comparative Toxicogenomics Database, MeSH D010269

Paraquat results in increased expression of mRNA:
- APOA4, FTH1, GPX1, GSR, HAMP, RPL7, TAGLN, THBS4 (PMID 17275934)
- GCLC, SOD1 (PMID 20116453)
- MT1X (PMID 24341438)

Paraquat results in decreased expression of mRNA:
- DDA1, H1-0, ND1, NUPR1.L, SLC31A1 (PMID 17275934)
- CAT (PMID 20116453)

Paraquat results in increased activity of protein:
- G6PD (PMID 12453665)
- GSR (PMID 12379427)
- NQO1 (PMID 15871734)

Interactions in context:
- [17alpha-ethynylestr-5(10)-ene-3alpha,17beta-diol co-treated with Paraquat co-treated with Tetrachlorodibenzodioxin] results in increased expression of CYP1A1 mRNA (PMID 17275934)
- [17alpha-ethynylestr-5(10)-ene-3alpha,17beta-diol co-treated with Paraquat co-treated with Tetrachlorodibenzodioxin] results in increased expression of CYP1B1 mRNA (PMID 17275934)
- [17alpha-ethynylestr-5(10)-ene-3alpha,17beta-diol co-treated with Paraquat co-treated with Tetrachlorodibenzodioxin] results in decreased expression of FABP2 mRNA (PMID 17275934)
- [17alpha-ethynylestr-5(10)-ene-3alpha,17beta-diol co-treated with Paraquat co-treated with Tetrachlorodibenzodioxin] results in decreased expression of NUPR1.L mRNA (PMID 17275934)
- [17alpha-ethynylestr-5(10)-ene-3alpha,17beta-diol co-treated with Paraquat co-treated with Tetrachlorodibenzodioxin] results in increased expression of RPL14 mRNA (PMID 17275934)
- [17alpha-ethynylestr-5(10)-ene-3alpha,17beta-diol co-treated with Paraquat co-treated with Tetrachlorodibenzodioxin] results in decreased expression of STOML3 mRNA (PMID 17275934)
- [17alpha-ethynylestr-5(10)-ene-3alpha,17beta-diol co-treated with Paraquat co-treated with Tetrachlorodibenzodioxin] results in increased expression of TSC22D3 mRNA (PMID 17275934)
- [17alpha-ethynylestr-5(10)-ene-3alpha,17beta-diol co-treated with Paraquat co-treated with Tetrachlorodibenzodioxin] results in increased expression of VTG1 mRNA (PMID 17275934)
